An enzyme

This enzyme is Transferred to 1.14.14.87.
EC 1.14.13.136
Class: Oxidoreductases > Acting on paired donors, with incorporation or reduction of molecular oxygen > With NADH or NADPH as one donor, and incorporation of one atom of oxygen into the other donor

[Comment]
Transferred entry: 2-hydroxyisoflavanone synthase. Now EC 1.14.14.87, 2-hydroxyisoflavanone synthase

[History]
EC 1.14.13.136 created 2011, modified 2013, deleted 2018
